A drug

Properties
  Formula: C21H21N
  Exact mass: 287.1674
  Mol weight: 287.40

Efficacy
  Antifungal, Ergosterol biosynthesis inhibitor

Targets
  squalene epoxidase

Pathways of the targets
  Steroid biosynthesis (ko00100)

The drug described above: Naftifine (INN)
KEGG drug D08245

Classification
  Anatomical Therapeutic Chemical (ATC) classification > D DERMATOLOGICALS > D01 ANTIFUNGALS FOR DERMATOLOGICAL USE > D01A ANTIFUNGALS FOR TOPICAL USE > D01AE Other antifungals for topical use > D01AE22 Naftifine
  Antimicrobials > Antifungals > Ergosterol biosynthesis inhibitor > Other ergosterol biosynthesis inhibitor

Comment
  Allylamine derivative
  Same as: C08071
  ATC code: D01AE22
  Chemical structure group: DG00377
  Product (DG00377): D00883<US>

Cross-references
  CAS: 65472-88-0
  PubChem: 96024933
  ChEBI: 7451
  LigandBox: D08245
  NIKKAJI: J19.990G J244.941B
